Biotransformation rule bt0437: Tetralin derivative -> 1,2-dihydroxytetralin derivative (EAWAG-BBD)

Indan derivative -> 1,2-Dihydroxyindan derivative
Aerobic Likelihood: Likely
EAWAG-BBD Reaction(s):
Not found
Comments:
This rule handles dioxygenation of tetralin and indan derivatives and subsequent oxidation to form the dihydroxy products. Based on Kim et al. (2010) and Moreno-Ruiz et al. (2003).
Similarities:
bt0005: vic-unsubstituted Aromatic --> vic-Dihydroxyaromatic